PIGV deficiency
KEGG variant 55650v1, Homo sapiens
Type: Loss of function
Gene: PIGV  phosphatidylinositol glycan anchor biosynthesis class V

Variations:
  mutations; OmimVar: 610274

Networks:
  GPI-anchor biosynthesis (nt06018)

Diseases:
  Hyperphosphatasia with mental retardation syndrome (H01488)

References:
  Horn D et al. Hyperphosphatasia-mental retardation syndrome due to PIGV mutations: expanded clinical spectrum. Am J Med Genet A 155A:1917-22 (2011) doi:10.1002/ajmg.a.34102
